AGPAT6, 1-acylglycerol-3-phosphate O-acyltransferase 6 (Homo sapiens)
============================================================

Lipid-related gene in the LIPID MAPS Proteome Database (LMP004587). Gene ID 137964. UniProt Q2TU73.

Synonyms: 1-AGPAT 6; LPAAT-zeta; LPAATZ; TSARG7
Map Location: 8p11.21
Summary: Lysophosphatidic acid acyltransferases (EC 2.3.1.51) catalyze the conversion of lysophosphatidic acid (LPA) to phosphatidic acid (PA). LPA and PA are involved in signal transduction and lipid biosynthesis.[supplied by OMIM, Apr 2004]
KEGG pathways: Glycerolipid metabolism; Glycerophospholipid metabolism
Reactome pathways: Synthesis of PA
GO function: transferase activity, transferring acyl groups (IEA)
GO process: diacylglycerol metabolic process (IEA); fatty acid metabolic process (IEA); glandular epithelial cell maturation (IEA); lactation (ISS); lipid biosynthetic process (ISS); regulation of multicellular organism growth (IEA); triglyceride biosynthetic process (ISS)
GO component: endoplasmic reticulum (ISS)
Domains: Phospholipid/glycerol acyltransferase